Curated chemical-gene interactions, Comparative Toxicogenomics Database
Organism: organism not stated

Interactions in context:
- the compound inhibits the reaction [IGF1 protein results in increased expression of AKT1 protein modified form] (PMID 20530298)

Effects on cell and tissue processes:
- the compound results in increased glomerular filtration, in Kidney Glomerulus (PMID 2689026)
- the compound inhibits the reaction [INS protein results in decreased renal sodium excretion], in Kidney (PMID 9269636)
- the compound results in decreased vasoconstriction, in Coronary Vessels (PMID 9488200)

Compound: Amlodipine (MeSH D017311)
